A KEGG ortholog group

Reactions catalysed
  5-Androstene-3,17-dione <=> Androstenedione (R09955)

Pathways
  Steroid degradation (map00984)
  Metabolic pathways (map01100)
  Microbial metabolism in diverse environments (map01120)

Functional classification
  Enzymes > 5. Isomerases > 5.3  Intramolecular oxidoreductases > 5.3.3  Transposing C=C bonds > 5.3.3.1  this ortholog

This ortholog is steroid Delta-isomerase.
KEGG ortholog K01822
Symbol: ksi
EC: 5.3.3.1

Genes in model organisms
  Mycobacterium tuberculosis H37Rv: Rv0760c

Cross-references
  COG: COG3631
  GO: 0004769

References
  Choi KY and Benisek WF. Nucleotide sequence of the gene for the delta 5-3-ketosteroid isomerase of Pseudomonas testosteroni. Gene 69:121-9 (1988) PMID:3224818
  MacLachlan J et al. Cholesterol oxidase: sources, physical properties and analytical applications. J Steroid Biochem Mol Biol 72:169-95 (2000) doi:10.1016/S0960-0760(00)00044-3
